Organism: Thermus thermophilus (strain ATCC 27634 / DSM 579 / HB8)

Sub-pathway: D-glyceraldehyde 3-phosphate and glycerone phosphate from D-glucose
Step 2 of 4: Glucose-6-phosphate isomerase, gene pgi (TTHA0277), UniProt Q5SLL6, EC 5.3.1.9
  alpha-D-glucose 6-phosphate = beta-D-fructose 6-phosphate [RHEA:11816]
  Location: Cytoplasm
  Function: Catalyzes the reversible isomerization of glucose-6-phosphate to fructose-6-phosphate.
  Evidence for the pathway: by sequence model
Step 3 of 4: ATP-dependent 6-phosphofructokinase 1, gene pfkA (TTHA1962), UniProt P21777, EC 2.7.1.11
  beta-D-fructose 6-phosphate + ATP = beta-D-fructose 1,6-bisphosphate + ADP + H(+) [RHEA:16109] PMID:2146397, PMID:4335287
  Cofactors: Mg(2+)
  Regulation: Allosterically activated by ADP and other diphosphonucleosides (By similarity). Allosterically inhibited by phosphoenolpyruvate which induces the dissociation of the active tetramer into an inactive two-subunit forms.
  Location: Cytoplasm
  Evidence for the pathway: by sequence model
Step 3 of 4: ATP-dependent 6-phosphofructokinase 2, gene pfkA2, UniProt P21778, EC 2.7.1.11
  beta-D-fructose 6-phosphate + ATP = beta-D-fructose 1,6-bisphosphate + ADP + H(+) [RHEA:16109] PMID:1830879
  Cofactors: Mg(2+)
  Regulation: In contrast with PFK1 this enzyme is not affected by phosphoenolpyruvate.
  Location: Cytoplasm
  Function: Catalyzes the phosphorylation of D-fructose 6-phosphate to fructose 1,6-bisphosphate by ATP, the first committing step of glycolysis.
  Evidence for the pathway: by similarity

Sub-pathway: D-glyceraldehyde 3-phosphate from glycerone phosphate
Step 1 of 1: Triosephosphate isomerase, gene tpiA (TTHA0947), UniProt Q5SJR1, EC 5.3.1.1
  D-glyceraldehyde 3-phosphate = dihydroxyacetone phosphate [RHEA:18585]
  Location: Cytoplasm
  Function: Involved in the gluconeogenesis. Catalyzes stereospecifically the conversion of dihydroxyacetone phosphate (DHAP) to D-glyceraldehyde-3-phosphate (G3P).
  Evidence for the pathway: by sequence model

Sub-pathway: pyruvate from D-glyceraldehyde 3-phosphate
Step 2 of 5: Phosphoglycerate kinase, gene pgk (TTHA0906), UniProt P09403, EC 2.7.2.3
  (2R)-3-phosphoglycerate + ATP = (2R)-3-phospho-glyceroyl phosphate + ADP [RHEA:14801]
  Location: Cytoplasm
Step 3 of 5: Probable 2,3-bisphosphoglycerate-independent phosphoglycerate mutase, gene apgM (TTHA0116), UniProt Q5SM27, EC 5.4.2.12
  (2R)-2-phosphoglycerate = (2R)-3-phosphoglycerate [RHEA:15901]
  Evidence for the pathway: by sequence model
Step 4 of 5: Enolase, gene eno (TTHA0002), UniProt Q5SME1, EC 4.2.1.11
  (2R)-2-phosphoglycerate = phosphoenolpyruvate + H2O [RHEA:10164]
  Cofactors: Mg(2+)
  Location: Cytoplasm. Secreted. Cell surface
  Evidence for the pathway: by sequence model

Pathway: glycolysis (carbohydrate degradation) in Thermus thermophilus (strain ATCC 27634 / DSM 579 / HB8).
